Biosynthesis and stable isotope labeling of NAD(H)/NADP(H)
Stable isotope labeling by essential nutrients in cell culture (SILEC) for accurate measurement of nicotinamide adenine dinucleotide metabolism. David W. Frederick, et al. Analyst. ;142(23):4431-4437. PMC5849469, Fig. 1

Biosynthesis and stable isotope labeling of NAD(H)/NADP(H). (A) NAD biosynthetic pathway from tryptophan, niacin, or nicotinamide. (B) Stable isotope labeling using [13C3, 15N1]-nicotinamide with the resulting incorporation of isotopes into NAD.
